Signaling pathway during infection
JAK/STAT mediated insulin resistance in muscles is essential for effective immune response. Ellen McMullen, et al. Cell Commun Signal. 2024;22(NA). PMC10986132, F5

Schematic representation of signaling pathway during infection. During infection, upd/JAK/STAT triggers the expression of ImpL2 in muscles leading to the local suppression of insulin signaling. This allows for the redirection of nutrients away from muscles, in favor of the immune system. Disruption in the upd/JAK/STAT signaling pathway, through genetic manipulation means insulin resistance in muscles does not occur and therefore the immune system does not acquire sufficient nutrients to mount an effective immune response

Text mining of the figure suggests these Homo sapiens genes: UROD, ST13, STIP1, HOPX, FOXO1, FOXO3, FOXO4, FOXO6, THORLNC
